Pathway: pentose phosphate pathway
Organism: Pseudomonas savastanoi pv. phaseolicola (strain 1448A / Race 6) (Pseudomonas syringae pv. phaseolicola (strain 1448A / Race 6))

Class: Carbohydrate degradation

Sub-pathway: D-ribose 5-phosphate from D-ribulose 5-phosphate (non-oxidative stage)
Step 1 of 1: Ribose-5-phosphate isomerase A, gene rpiA (PSPPH_4880), UniProt Q48CC1, EC 5.3.1.6
  aldehydo-D-ribose 5-phosphate = D-ribulose 5-phosphate [RHEA:14657]
  Evidence for the pathway: by sequence model

Sub-pathway: D-glyceraldehyde 3-phosphate and beta-D-fructose 6-phosphate from D-ribose 5-phosphate and D-xylulose 5-phosphate (non-oxidative stage)
Step 2 of 3: Transaldolase, gene tal (PSPPH_1869), UniProt Q48KH5, EC 2.2.1.2
  D-sedoheptulose 7-phosphate + D-glyceraldehyde 3-phosphate = D-erythrose 4-phosphate + beta-D-fructose 6-phosphate [RHEA:17053]
  Location: Cytoplasm
  Evidence for the pathway: by sequence model
